MNXR196542: L-ribulokinase

Reaction: D-ribulose (MNXM1371690) + ATP (MNXM3) = H(+) (MNXM1) + ADP (MNXM40333) + L(or D)-ribulose 5-phosphate (MNXM80935)
Mass and charge balanced.
Compounds:
- D-ribulose (MNXM1371690; chebi:17173), C5H10O5, charge 0, SMILES O=C(CO)[C@H](O)[C@H](O)CO
- ATP (MNXM3; chebi:30616), C10H12N5O13P3, charge -4, SMILES NC1=NC=NC2=C1N=CN2[C@@H]1O[C@H](COP(=O)([O-])OP(=O)([O-])OP(=O)([O-])[O-])[C@@H](O)[C@H]1O
- H(+) (MNXM1; mnx:PROTON), H, charge 1, SMILES [H+]
- ADP (MNXM40333; chebi:456216), C10H12N5O10P2, charge -3, SMILES NC1=NC=NC2=C1N=CN2[C@@H]1O[C@H](COP(=O)([O-])OP(=O)([O-])[O-])[C@@H](O)[C@H]1O
- L(or D)-ribulose 5-phosphate (MNXM80935; metacycM:Ribulose-phosphates), C5H9O8P, charge -2, SMILES O=C(CO)C(O)C(O)COP(=O)([O-])[O-]
EC numbers: 2.7.1.16 (ribulokinase)

The same reaction in each source database:
- ModelSEED rxn20787 (L-ribulokinase; ATP:L(or D)-ribulose 5-phosphotransferase; RIBULOKIN-RXN.c; ribulokinase; ribulokinase (phosphorylating)): ATP + Ribuloses = ADP + H+ + Ribulose-phosphates
